Protein: Slc12a5 (solute carrier family 12 member 5)
Organism: Rattus norvegicus
Source: PhosphoSitePlus regulatory sites
Protein type: Membrane protein, integral; Membrane protein, multi-pass; Transporter; Transporter, SLC family
UniProt: Q63633-2

Modified sites with a known effect (8):
- T906 phosphorylation: SAYTYEKtLVMEQRS | domain SLC12 | function: activity, inhibited | PMID 24849604; 26126716
- Y926 phosphorylation: SDISAYTyEKTLVME | domain SLC12 | function: protein degradation | note: decreases the cell surface stability of SLC12A5 (aka KCC2) | PMID 20600929
- T934 phosphorylation: EREIQSItDESRGSI | domain SLC12 | function: activity, induced; protein conformation | note: increase transport kinetics of KCC2 | PMID 24849604
- S937 phosphorylation: IQSITDEsRGSIRRK | domain SLC12 | function: activity, induced; protein conformation | note: increase transport kinetics of KCC2 | PMID 24849604
- S940 phosphorylation: ITDESRGsIRRKNPA | domain SLC12 | function: activity, induced | process: neural plasticity | PMID 31969605
- S963 phosphorylation: ITDESRGsIRRKNPA | domain SLC12 | function: protein stabilization | PMID 17693402
- T1007 phosphorylation: DPEKVHLtWTKDKSA | domain SLC12 | function: activity, inhibited | PMID 24849604; 26126716
- Y1110 phosphorylation: NRNGDENyMEFLEVL | domain SLC12 | function: activity, induced; protein degradation; molecular association, regulation; intracellular localization | protein binding: KCC2 (induced) | note: decreases the cell surface stability of SLC12A5 (aka KCC2) | PMID 19679663; 20600929
